Pathway figure: Ecogenomics Reveals Microbial Metabolic Networks in a Psychrophilic Methanogenic Bioreactor Treating Soy Sauce Production Wastewater
Paper: Ecogenomics Reveals Microbial Metabolic Networks in a Psychrophilic Methanogenic Bioreactor Treating Soy Sauce Production Wastewater. Kyohei Kuroda, et al. Microbes Environ. 2021;36(4):ME21045. PMC8674449, F2
Possible Homo sapiens genes, matched automatically to the figure's text: MAL, TRO, NHS, TRA, FH

Caption: Proposed scheme for the methanogenic degradation of amino acids in a psychrophilic up-flow anaerobic sludge blanket (UASB) reactor treating synthetic soy sauce wastewater. In each pathway, representative microbial population(s) are shown as a number in a panel. “Many” indicates that more than 7 representative populations have the corresponding metabolic capacities. Amino acids are shown as a common three-letter abbreviation according to the International Union of Pure and Applied Chemistry (IUPAC). Other abbreviations: PRPP, 5-phospho-alpha-d-ribose 1-diphosphate; THF, tetrahydrofolate; 5-MTHF, 5-methyltetrahydrofolate TRDred, reduced thioredoxin; TRDoxi, oxidized thioredoxin; Fum, fumarate; Pyr, pyruvate; Oxa, oxaloacetate.
